Target: CTSG
Organism: Homo sapiens
Identifier: P08311
Protein name: Cathepsin G

Regulation collected from pathway and interaction resources:
1. ELANE (Neutrophil elastase) activates CTSG [HINT, Wang; PMID 37269950]
2. KNG1 (Kininogen-1) inhibits CTSG [HPRD, Wang; PMID 11920276]
3. SPI1 (Transcription factor PU.1) acts on CTSG [SPIKE; PMID 16019164]
4. CEBPE (CCAAT/enhancer-binding protein epsilon) induces transcription of CTSG [DoRothEA-A, ORegAnno, TRRUST, DoRothEA confidence A; PMID 16019164]
5. MYB (Transcriptional activator Myb) induces transcription of CTSG [ARACNe-GTEx, DoRothEA-A, ExTRI, ORegAnno, TRRUST, DoRothEA confidence A; PMID 16019164]
6. SPI1 (Transcription factor PU.1) induces transcription of CTSG [ARACNe-GTEx, DoRothEA-A, ExTRI, HOCOMOCO, JASPAR, ORegAnno, PAZAR, TRRUST, DoRothEA confidence A; PMID 16019164]
7. Binding partners, no direction known: CAMP [HPRD, InnateDB; PMID 11389039]; CASP7 [HPRD, InnateDB; PMID 15650747]; GP1BA [HPRD, SPIKE; PMID 8400294, 16189514]; SDC1 [HPRD, SPIKE; PMID 9565572, 16189514]; SERPINA3 [HINT, HPRD, SPIKE; PMID 15131125, 33961781, 10512690, 8849841, 9698370, 16189514]

Intercellular roles and location: ecm regulator, extracellular, intracellular, ligand, plasma membrane, receptor, secreted, secreted enzyme, secreted peptidase